Type: protein
Organism: Homo sapiens

Targets:
1. [this protein] up-regulates BMX by phosphorylation at Tyr224. PMID 12573241
2. [this protein] up-regulates the activity of BMX by phosphorylation at Tyr216. PMID 12573241
3. [this protein] up-regulates the activity of MAF by phosphorylation at Tyr21. PMID 25993510
4. [this protein] up-regulates the activity of STAP1 by phosphorylation. PMID 10518561
5. [this protein] up-regulates [this protein] by phosphorylation at Tyr206. PMID 12573241
6. [this protein] down-regulates the activity of BTK by phosphorylation at Tyr223. PMID 12573241

Regulator: TEC
Identifier: P42680
Protein name: Tyrosine-protein kinase Tec